Relations of Homo sapiens CCDC134 in Comparative Toxicogenomics Database, through Pathway Commons

CCDC134 is affected by 2,3,7,8-tetrachlorodibenzodioxine [PMID 21570461, 22574217]; N(alpha)-methyl-L-tryptophan [PMID 31054353]; S-(1,2-dichlorovinyl)-L-cysteine [PMID 35811015]; all-trans-retinoic acid [PMID 33167477]; amiodarone [PMID 19774075]; benzo[a]pyrene [PMID 27901495, 32234424]; butanal [PMID 26079696]; cisplatin [PMID 27392435]; lipopolysaccharide [PMID 35811015]; sunitinib [PMID 31533062]; urethane [PMID 28818685]; valproic acid [PMID 29154799].